# ANK3 (ankyrin 3)

Organism: Homo sapiens
Source: CollecTRI2
Regulator class: other regulator or complex
Content: signed links from curated resources and from text mining of abstracts (ExTRI2); counts in brackets are statements of an increase or a decrease

Activated targets (1):
- SCN5A (sodium voltage-gated channel alpha subunit 5): GOA; PMID 18180363
